Organism: Methanosarcina acetivorans (strain ATCC 35395 / DSM 2834 / JCM 12185 / C2A)

Sub-pathway: UDP from UMP (UMPK route)
Step 1 of 1: Uridylate kinase, gene pyrH (MA_0372), UniProt Q8TTQ4, EC 2.7.4.22
  UMP + ATP = UDP + ADP [RHEA:24400]
  Regulation: Inhibited by UTP.
  Location: Cytoplasm
  Function: Catalyzes the reversible phosphorylation of UMP to UDP.
  Evidence for the pathway: by sequence model

Sub-pathway: CTP from UDP
Step 2 of 2: CTP synthase, gene pyrG (MA_3279), UniProt Q8TKW5, EC 6.3.4.2
  UTP + L-glutamine + ATP + H2O = CTP + L-glutamate + ADP + phosphate + 2 H(+) [RHEA:26426]
  L-glutamine + H2O = L-glutamate + NH4(+) [RHEA:15889]
  UTP + NH4(+) + ATP = CTP + ADP + phosphate + 2 H(+) [RHEA:16597]
  Regulation: Allosterically activated by GTP, when glutamine is the substrate; GTP has no effect on the reaction when ammonia is the substrate. The allosteric effector GTP functions by stabilizing the protein conformation that binds the tetrahedral intermediate(s) formed during glutamine hydrolysis. Inhibited by the product CTP, via allosteric rather than competitive inhibition.
  Evidence for the pathway: by sequence model

Pathway: CTP biosynthesis via de novo pathway (pyrimidine metabolism) in Methanosarcina acetivorans (strain ATCC 35395 / DSM 2834 / JCM 12185 / C2A).
